Organism: Bacteroides ovatus ATCC 8483
Source: RegPrecise 3
Regulator type: Transcription factor
Regulation mode: activator (repressor)
Size: 12 genes in 3 operons
Method: comparative genomics reconstruction; positions are relative to the first gene's start codon

Regulated operons:
- hepL1-BT4661-susC_Hep-1-susD_Hep. Site: ACATTATTAA-(11)-ACAATATTAA at -148 (score 7.6). Genes: hepL1 (BACOVA_05478): Heparinase III protein / Heparitin sulfate lyase (EC 4.2.2.8); BT4661 (BACOVA_05477): Hypothetical protein, presumably involved in heparin utilization; susC_Hep-1 (BACOVA_05476): TonB-dependent outer membrane transporter of heparin oligosaccharides; susD_Hep (BACOVA_05475): Outer membrane polysaccharide binding protein for heparin oligosaccharides.
- hepH-hepL2-nagS-nagX-nagK-nagP-hepE. Site: AGAAATTTAA-(11)-ACAAAATCAA at -140 (score 8.4). Genes: hepH (BACOVA_05474): Glucuronyl hydrolase ( 3.2.1.-); hepL2 (BACOVA_05473): Heparinase III protein / Heparitin sulfate lyase (EC 4.2.2.8); nagS (BACOVA_05472): N-acetylglucosamine-6-sulfatase (EC 3.1.6.14); nagX (BACOVA_05471): Conserved hypothetical protein; nagK (BACOVA_05470): N-acetylglucosamine kinase (EC 2.7.1.59); nagP (BACOVA_05469): N-acetylglucosamine transporter; hepE (BACOVA_05468): Predicted heparin lyase.
- hepC. Site: ACAAATGTGA-(11)-ACAAAAGAAA at -92 (score 8.5). Genes: hepC (BACOVA_05497): Heparin lyase I / Heparinase I (EC 4.2.2.7).

Regulon: HTCS_Hep regulon
Biological process: Heparin utilization
Effector: Heparin
Regulator family: [Other]
Regulator locus tag: BACOVA_05479
Regulog: HTCS_Hep - Bacteroidaceae
